Methionine Biosynthesis

A scenario is the conversion of a defined substrate into a defined product. Each reaction list is pooled over the scenarios named above it and their alternative paths, so a single conversion may use only some of its reactions.

Scenarios: Adenosylmethionine to Homocysteine (2 paths); Homocysteine to Methionine (4 paths); Methionine to Adenosylmethionine
  H2O + S-Adenosyl-homocysteine <=> Homocysteine + Adenosine (EC 3.3.1.1)
  S-Adenosyl-L-methionine + Homocysteine <=> S-Adenosyl-homocysteine + L-Methionine + H+ (EC 2.1.1.10)
  H2O + ATP + L-Methionine => Phosphate + PPi + S-Adenosyl-L-methionine (EC 2.5.1.6)
  H2O + S-Adenosyl-homocysteine <=> Adenine + S-Ribosylhomocysteine (EC 3.2.2.9)
  S-Ribosylhomocysteine => Homocysteine + N-(3-Oxododecanoyl)homoserine lactone (EC 4.4.1.21)
  Homocysteine + 5-Methyltetrahydrofolate => L-Methionine + Tetrahydrofolate (EC 2.1.1.13)
  Acetyl-CoA + L-Serine <=> CoA + O-Acetyl-L-serine (EC 2.3.1.30)
  H2S + O-Acetyl-L-serine => Acetate + L-Cysteine (EC 2.5.1.47, 2.5.1.65)
  H2O + L-Cysteine <=> NH3 + Pyruvate + H+ + H2S (EC 4.1.99.1, 4.4.1.1, 4.4.1.28)
  H2S + O-Acetyl-L-homoserine => Acetate + Homocysteine (EC 2.5.1.49, 4.2.99.10)
  Homocysteine + BET => L-Methionine + Dimethylglycine (EC 2.1.1.5)
  NADP + 5-Methyltetrahydrofolate <=> NADPH + H+ + 5-10-Methylenetetrahydrofolate (EC 1.5.1.20)
  NAD + 5-Methyltetrahydrofolate <=> NADH + H+ + 5-10-Methylenetetrahydrofolate (EC 1.5.1.20)
  ATP + L-Homoserine <=> ADP + H+ + O-Phospho-L-homoserine (EC 2.7.1.39)
  NADP + L-Homoserine <=> NADPH + H+ + L-Aspartate4-semialdehyde (EC 1.1.1.3)
  Acetyl-CoA + L-Homoserine => CoA + O-Acetyl-L-homoserine (EC 2.3.1.31)
  L-Cysteine + O-Acetyl-L-homoserine => Acetate + H+ + Cystathionine (EC 2.5.1.48)
  H2O + Cystathionine <=> NH3 + L-Cysteine + 2-Oxobutyrate (EC 4.4.1.1)
  L-Cysteine + O-Succinyl-L-homoserine => Succinate + H+ + L-Cystathionine (EC 2.5.1.48, 4.2.99.9)
  H2O + L-Cystathionine <=> NH3 + Pyruvate + Homocysteine (EC 4.4.1.8)
  Homocysteine + 5-Methyltetrahydropteroyltri-L-glutamate => L-Methionine + Tetrahydropteroyltri-L-glutamate (EC 2.1.1.14)
  Succinyl-CoA + L-Homoserine => CoA + O-Succinyl-L-homoserine (EC 2.3.1.46)
  H2O + O-Succinyl-L-homoserine => NH3 + Succinate + H+ + 2-Oxobutyrate (EC 2.5.1.48, 4.3.1.-)
  S-Adenosyl-L-methionine + DNA cytosine <=> S-Adenosyl-homocysteine + H+ + DNA 5-methylcytosine (EC 2.1.1.37)
  H2S2O3 + O-Acetyl-L-serine + trdrd <=> Acetate + H+ + Sulfite + L-Cysteine + trdox (EC 2.5.1.47, 2.5.1.49)
  H2S + O-Succinyl-L-homoserine => Succinate + Homocysteine (EC 2.5.1.-, 2.5.1.48)
  L-Serine + Homocysteine <=> H2O + L-Cystathionine (EC 4.2.1.22)
  H2S2O3 + O-Acetyl-L-homoserine + trdrd <=> Acetate + H+ + Sulfite + Homocysteine + trdox

Scenario: Homoserine to Homocysteine using Cysteine (2 paths)
  H2O + S-Adenosyl-homocysteine <=> Homocysteine + Adenosine (EC 3.3.1.1)
  S-Adenosyl-L-methionine + Homocysteine <=> S-Adenosyl-homocysteine + L-Methionine + H+ (EC 2.1.1.10)
  H2O + ATP + L-Methionine => Phosphate + PPi + S-Adenosyl-L-methionine (EC 2.5.1.6)
  H2O + S-Adenosyl-homocysteine <=> Adenine + S-Ribosylhomocysteine (EC 3.2.2.9)
  S-Ribosylhomocysteine => Homocysteine + N-(3-Oxododecanoyl)homoserine lactone (EC 4.4.1.21)
  Homocysteine + 5-Methyltetrahydrofolate => L-Methionine + Tetrahydrofolate (EC 2.1.1.13)
  Acetyl-CoA + L-Serine <=> CoA + O-Acetyl-L-serine (EC 2.3.1.30)
  H2S + O-Acetyl-L-serine => Acetate + L-Cysteine (EC 2.5.1.47, 2.5.1.65)
  L-Cysteine + O-Acetyl-L-homoserine => Acetate + H+ + Cystathionine (EC 2.5.1.48)
  H2O + Cystathionine <=> NH3 + L-Cysteine + 2-Oxobutyrate (EC 4.4.1.1)
  L-Cysteine + O-Succinyl-L-homoserine => Succinate + H+ + L-Cystathionine (EC 2.5.1.48, 4.2.99.9)
  H2O + L-Cystathionine <=> NH3 + Pyruvate + Homocysteine (EC 4.4.1.8)
  Homocysteine + BET => L-Methionine + Dimethylglycine (EC 2.1.1.5)
  NADP + 5-Methyltetrahydrofolate <=> NADPH + H+ + 5-10-Methylenetetrahydrofolate (EC 1.5.1.20)
  NAD + 5-Methyltetrahydrofolate <=> NADH + H+ + 5-10-Methylenetetrahydrofolate (EC 1.5.1.20)
  ATP + L-Homoserine <=> ADP + H+ + O-Phospho-L-homoserine (EC 2.7.1.39)
  NADP + L-Homoserine <=> NADPH + H+ + L-Aspartate4-semialdehyde (EC 1.1.1.3)
  Acetyl-CoA + L-Homoserine => CoA + O-Acetyl-L-homoserine (EC 2.3.1.31)
  Succinyl-CoA + L-Homoserine => CoA + O-Succinyl-L-homoserine (EC 2.3.1.46)
  H2O + O-Succinyl-L-homoserine => NH3 + Succinate + H+ + 2-Oxobutyrate (EC 2.5.1.48, 4.3.1.-)
  S-Adenosyl-L-methionine + DNA cytosine <=> S-Adenosyl-homocysteine + H+ + DNA 5-methylcytosine (EC 2.1.1.37)
  Homocysteine + 5-Methyltetrahydropteroyltri-L-glutamate => L-Methionine + Tetrahydropteroyltri-L-glutamate (EC 2.1.1.14)
  H2S2O3 + O-Acetyl-L-serine + trdrd <=> Acetate + H+ + Sulfite + L-Cysteine + trdox (EC 2.5.1.47, 2.5.1.49)

Scenario: Homoserine to Homocysteine using Sulfhydrylation (3 paths)
  H2O + S-Adenosyl-homocysteine <=> Homocysteine + Adenosine (EC 3.3.1.1)
  Homocysteine + 5-Methyltetrahydrofolate => L-Methionine + Tetrahydrofolate (EC 2.1.1.13)
  H2O + ATP + L-Methionine => Phosphate + PPi + S-Adenosyl-L-methionine (EC 2.5.1.6)
  H2O + S-Adenosyl-homocysteine <=> Adenine + S-Ribosylhomocysteine (EC 3.2.2.9)
  S-Ribosylhomocysteine => Homocysteine + N-(3-Oxododecanoyl)homoserine lactone (EC 4.4.1.21)
  Homocysteine + BET => L-Methionine + Dimethylglycine (EC 2.1.1.5)
  Acetyl-CoA + L-Serine <=> CoA + O-Acetyl-L-serine (EC 2.3.1.30)
  H2S + O-Acetyl-L-serine => Acetate + L-Cysteine (EC 2.5.1.47, 2.5.1.65)
  H2O + L-Cysteine <=> NH3 + Pyruvate + H+ + H2S (EC 4.1.99.1, 4.4.1.1, 4.4.1.28)
  H2S + O-Acetyl-L-homoserine => Acetate + Homocysteine (EC 2.5.1.49, 4.2.99.10)
  Homocysteine + 5-Methyltetrahydropteroyltri-L-glutamate => L-Methionine + Tetrahydropteroyltri-L-glutamate (EC 2.1.1.14)
  NADP + 5-Methyltetrahydrofolate <=> NADPH + H+ + 5-10-Methylenetetrahydrofolate (EC 1.5.1.20)
  NAD + 5-Methyltetrahydrofolate <=> NADH + H+ + 5-10-Methylenetetrahydrofolate (EC 1.5.1.20)
  ATP + L-Homoserine <=> ADP + H+ + O-Phospho-L-homoserine (EC 2.7.1.39)
  NADP + L-Homoserine <=> NADPH + H+ + L-Aspartate4-semialdehyde (EC 1.1.1.3)
  Acetyl-CoA + L-Homoserine => CoA + O-Acetyl-L-homoserine (EC 2.3.1.31)
  H2S2O3 + O-Acetyl-L-homoserine + trdrd <=> Acetate + H+ + Sulfite + Homocysteine + trdox
  H2O + L-Cystathionine <=> NH3 + Pyruvate + Homocysteine (EC 4.4.1.8)
  Succinyl-CoA + L-Homoserine => CoA + O-Succinyl-L-homoserine (EC 2.3.1.46)
  H2O + O-Succinyl-L-homoserine => NH3 + Succinate + H+ + 2-Oxobutyrate (EC 2.5.1.48, 4.3.1.-)
  S-Adenosyl-L-methionine + DNA cytosine <=> S-Adenosyl-homocysteine + H+ + DNA 5-methylcytosine (EC 2.1.1.37)
  H2S2O3 + O-Acetyl-L-serine + trdrd <=> Acetate + H+ + Sulfite + L-Cysteine + trdox (EC 2.5.1.47, 2.5.1.49)
  H2S + O-Succinyl-L-homoserine => Succinate + Homocysteine (EC 2.5.1.-, 2.5.1.48)

Scenario: Serine to Cysteine
  H2O + S-Adenosyl-homocysteine <=> Homocysteine + Adenosine (EC 3.3.1.1)
  S-Adenosyl-L-methionine + Homocysteine <=> S-Adenosyl-homocysteine + L-Methionine + H+ (EC 2.1.1.10)
  H2O + ATP + L-Methionine => Phosphate + PPi + S-Adenosyl-L-methionine (EC 2.5.1.6)
  H2O + S-Adenosyl-homocysteine <=> Adenine + S-Ribosylhomocysteine (EC 3.2.2.9)
  S-Ribosylhomocysteine => Homocysteine + N-(3-Oxododecanoyl)homoserine lactone (EC 4.4.1.21)
  Homocysteine + 5-Methyltetrahydrofolate => L-Methionine + Tetrahydrofolate (EC 2.1.1.13)
  Acetyl-CoA + L-Serine <=> CoA + O-Acetyl-L-serine (EC 2.3.1.30)
  H2S + O-Acetyl-L-serine => Acetate + L-Cysteine (EC 2.5.1.47, 2.5.1.65)
  H2O + L-Cysteine <=> NH3 + Pyruvate + H+ + H2S (EC 4.1.99.1, 4.4.1.1, 4.4.1.28)
  H2S + O-Succinyl-L-homoserine => Succinate + Homocysteine (EC 2.5.1.-, 2.5.1.48)
  Homocysteine + BET => L-Methionine + Dimethylglycine (EC 2.1.1.5)
  NADP + 5-Methyltetrahydrofolate <=> NADPH + H+ + 5-10-Methylenetetrahydrofolate (EC 1.5.1.20)
  NAD + 5-Methyltetrahydrofolate <=> NADH + H+ + 5-10-Methylenetetrahydrofolate (EC 1.5.1.20)
  ATP + L-Homoserine <=> ADP + H+ + O-Phospho-L-homoserine (EC 2.7.1.39)
  NADP + L-Homoserine <=> NADPH + H+ + L-Aspartate4-semialdehyde (EC 1.1.1.3)
  Acetyl-CoA + L-Homoserine => CoA + O-Acetyl-L-homoserine (EC 2.3.1.31)
  L-Cysteine + O-Acetyl-L-homoserine => Acetate + H+ + Cystathionine (EC 2.5.1.48)
  H2O + Cystathionine <=> NH3 + L-Cysteine + 2-Oxobutyrate (EC 4.4.1.1)
  L-Cysteine + O-Succinyl-L-homoserine => Succinate + H+ + L-Cystathionine (EC 2.5.1.48, 4.2.99.9)
  H2O + L-Cystathionine <=> NH3 + Pyruvate + Homocysteine (EC 4.4.1.8)
  Homocysteine + 5-Methyltetrahydropteroyltri-L-glutamate => L-Methionine + Tetrahydropteroyltri-L-glutamate (EC 2.1.1.14)
  Succinyl-CoA + L-Homoserine => CoA + O-Succinyl-L-homoserine (EC 2.3.1.46)
  H2O + O-Succinyl-L-homoserine => NH3 + Succinate + H+ + 2-Oxobutyrate (EC 2.5.1.48, 4.3.1.-)
  S-Adenosyl-L-methionine + DNA cytosine <=> S-Adenosyl-homocysteine + H+ + DNA 5-methylcytosine (EC 2.1.1.37)
  H2S2O3 + O-Acetyl-L-serine + trdrd <=> Acetate + H+ + Sulfite + L-Cysteine + trdox (EC 2.5.1.47, 2.5.1.49)
  H2S2O3 + O-Acetyl-L-homoserine + trdrd <=> Acetate + H+ + Sulfite + Homocysteine + trdox